# Lanadelumab (USAN)
KEGG drug D11094
Also called: Lanadelumab (genetical recombination) (JAN); Lanadelumab-flyo; Takhzyro (TN)

[Properties]
Formula: C6468H10016N1728O2012S48
Exact mass: 145624.1150
Mol weight: 145714.32
Type: Peptide Monoclonal antibody
Sequence: (Heavy chain) EVQLLESGGG LVQPGGSLRL SCAASGFTFS HYIMMWVRQA PGKGLEWVSG IYSSGGITVY ADSVKGRFTI SRDNSKNTLY LQMNSLRAED TAVYYCAYRR IGVPRRDEFD IWGQGTMVTV SSASTKGPSV FPLAPSSKST SGGTAALGCL VKDYFPEPVT VSWNSGALTS GVHTFPAVLQ SSGLYSLSSV VTVPSSSLGT QTYICNVNHK PSNTKVDKRV EPKSCDKTHT CPPCPAPELL GGPSVFLFPP KPKDTLMISR TPEVTCVVVD VSHEDPEVKF NWYVDGVEVH NAKTKPREEQ YNSTYRVVSV LTVLHQDWLN GKEYKCKVSN KALPAPIEKT ISKAKGQPRE PQVYTLPPSR EEMTKNQVSL TCLVKGFYPS DIAVEWESNG QPENNYKTTP PVLDSDGSFF LYSKLTVDKS RWQQGNVFSC SVMHEALHNH YTQKSLSLSP G (Light chain) DIQMTQSPST LSASVGDRVT ITCRASQSIS SWLAWYQQKP GKAPKLLIYK ASTLESGVPS RFSGSGSGTE FTLTISSLQP DDFATYYCQQ YNTYWTFGQG TKVEIKRTVA APSVFIFPPS DEQLKSGTAS VVCLLNNFYP REAKVQWKVD NALQSGNSQE SVTEQDSKDS TYSLSSTLTL SKADYEKHKV YACEVTHQGL SSPVTKSFNR GEC (Disulfide bridge: H22-H96, H149-H205, H225-L213, H231-H'231, H234-H'234, H266-H326, H372-H430, H'22-H'96, H'149-H'205, H'225-L'213, H'266-H'326, H'372-H'430, L23-L88, L133-L193, L'23-L'88, L'133-L'193)

[Efficacy]
Immunomodulator, Plasma kallikrein inhibitor

[Diseases]
Hereditary angioedema

[Targets]
KLKB1

[Pathways of the targets]
Complement and coagulation cascades (hsa04610)

[Networks]
Coagulation cascade (nt06514)

[Classification]
Anatomical Therapeutic Chemical (ATC) classification > B BLOOD AND BLOOD FORMING ORGANS > B06 OTHER HEMATOLOGICAL AGENTS > B06A OTHER HEMATOLOGICAL AGENTS > B06AC Drugs used in hereditary angioedema > B06AC05 Lanadelumab
USP drug classification > Immunological Agents > Angioedema Agents > Kallikrein Inhibitors > Lanadelumab
Therapeutic category of drugs in Japan > 4  Agents affecting cellular function > 44  Allergic agents > 449  Miscellaneous > 4490  Miscellaneous
Target-based classification of drugs > Peptidases and inhibitors > Serine peptidases > Chymotrypsin family > KLKB1
New drug approvals in the USA [br08319.html] > New molecular entities and new therapeutic biological products
New drug approvals in Europe [br08329.html] > European public assessment reports (EPAR) authorised medicine
New drug approvals in Japan [br08318.html] > Drugs with new active ingredients
New drug approvals in the USA, Europe and Japan [br08328.html] > Approval dates by FDA, EMA and PMDA

[Comment]
Prevention of angioedema in patients with hereditary angioedema
Therapeutic category: 4490
ATC code: B06AC05
Product: D11094<JP/US>

[Cross-references]
CAS: 1426055-14-2
PubChem: 376219019
